Viridiplantae: enzymatic reactions outside pathways, EC 4.99

Source: PlantCyc

Reactions:
- (E)-(indol-3-yl)acetaldehyde oxime <=> (indol-3-yl)acetonitrile + H2O (EC 4.99.1.6; RXN-1403)
   enzyme: indoleacetaldoxime dehydratase [Arabidopsis thaliana], encoded by CYP71A13 (AT2G30770)
   enzyme: indole-3-acetaldoxime dehydratase [Arabidopsis thaliana], encoded by CYP71A13 (AT2G30770)
